Pathway figure: Metabolic feedback via HBP and N-glycan branching
Paper: N-Glycan Remodeling on Glucagon Receptor Is an Effector of Nutrient Sensing by the Hexosamine Biosynthesis Pathway. Anita Johswich, et al. J Biol Chem. 2014 Jun 6;289(23):15927-15941. PMC4047366, F11
Possible Mus musculus genes, matched automatically to the figure's text: Gcgr, Mgat1, Mgat2, Mgat5

Caption: A model of metabolic feedback via HBP and N-glycan branching. Steps 1 and 2, in the fed state, hepatic glucose transport into the cell (step 1) and flux to HBP (step 2) increase intracellular UDP-GlcNAc supply to the medial Golgi. Step 3, UDP-GlcNAc is a rate-limiting substrate for the Mgat enzymes. Step 4, N-glycan branching on Gcgr and other glycoproteins increases (left to right). Step 5, equilibrium shifts in a cyclical manner with feeding and fasting. Mgat5 N-glycan branching enhances galectin-9 binding and sensitivity to glucagon. The galectin lattice may promote Gcgr receptor dimerization and/or recruit coreceptors. Increasing Gcgr sensitivity during feeding may be an adaptation that precedes and anticipates fasting in the normal feeding/fasting cycles. Step 6, increasing Gcgr sensitivity may contribute to glucagon signaling in the hyperglycemic state of diabetes. Step 7, high protein diet or salvage of amino acids during starvation may support UDP-GlcNAc concentrations and Gcgr sensitivity.
